Pathway figure: IL-6 signalling events
Paper: Interaction of staphylococci with bone. John A. Wright, et al. Int J Med Microbiol. 2010 Feb;300(2-3):193-204. PMC2814006, Fig. 2

Caption: Schematic diagram of IL-6 signalling events. IL-6 specifically binds to IL-6 receptor α (IL-6Rα), and recruits a homodimer of the gp130 signal-transducing protein (). This in turn leads to association of the JAK kinases JAK1, JAK2 and TYK2 with gp130, and the autophosphorylation of these kinases (). JAK1 is of particular importance in IL-6 signalling, and cells deficient in this kinase exhibit substantial signalling impairment (; ; ). Following JAK activation, gp130 is phosphorylated on multiple tyrosine residues, enabling recruitment and phosphorylation of STAT family transcripton factors. STAT3 is the major transcription factor acting downstream of IL-6 signalling, and dimerises upon phosphorylation and translocates to the nucleus to activate transcription of an array of target genes (; ). IL-6 also activates the MAPK pathway, via JAK phosphorylation of SHP2 (SH2 domain-containing protein-tyrosine phosphatase). SHP2 is thought to recruit either the Grb2-SOS (growth factor receptor-bound protein/Son of Sevenless) complex and/or Gab1 (Grb2-associated binder 1) to gp130. Recruitment of SOS then enables activation of Ras and subsequently the MAPK (mitogen-associated protein kinase) pathway, although the importance of this pathway is currently unclear (; ).
